MSL1: pathway-derived functional interactions
Reactome functional interaction network. Organism: Homo sapiens.

- MSL1 acts on [catalysis] H4C1.
- MSL1 is functionally linked, without direction, to [same complex] KAT8, MSL2, MSL3.